Organism: Saccharomyces cerevisiae S288C
EC: 3.2.1.20
General function: Involved in catalytic activity
Specific function: Hydrolysis of terminal, non-reducing (1->4)- linked alpha-D-glucose residues with release of alpha-D-glucose

Pathways
Starch and sucrose metabolism (PW002481); Galactose metabolism (ec00052); Starch and sucrose metabolism (ec00500)

Metabolites
Alpha-D-Glucose; Maltose; water

Gene Ontology
Function: ion binding; cation binding; catalytic activity; binding
Process: metabolic process; primary metabolic process; carbohydrate metabolic process

References
PMID 3516795

Protein: Alpha-glucosidase MAL62 (MAL62, UniProt P07265); also called Maltase